# MC5R
Type: protein
Organism: Homo sapiens
Identifier: P33032
Protein name: Melanocortin receptor 5

Targets:
MC5R up-regulates the activity of GNA12 by binding. PMID 31160049
MC5R up-regulates the activity of GNA14 by binding. PMID 31160049
MC5R up-regulates the activity of GNA15 by binding. PMID 37742189
MC5R up-regulates the activity of GNAI1 by binding. PMID 31160049
MC5R up-regulates the activity of GNAI3 by binding. PMID 31160049
MC5R up-regulates the activity of GNAL by binding. PMID 31160049
MC5R up-regulates the activity of GNAQ by binding. PMID 31160049, PMID 37742189
MC5R up-regulates the activity of GNAS by binding. PMID 20371771, PMID 31160049
MC5R up-regulates the activity of GNAZ by binding. PMID 31160049